3, 7-Dihydroxy-(+)-sandaracopimaradiene (cpd28861) in ModelSEED biochemistry

formula C20H32O2, charge 0, mass 304.472

Synonyms: oryzalexin D

Formed in:
- ent-sandaracopimaradiene-3alpha-ol <=> 3, 7-Dihydroxy-(+)-sandaracopimaradiene (rxn28858)
Consumed in:
- 3, 7-Dihydroxy-(+)-sandaracopimaradiene <=> 2 H+ + 3-Hydroxy-7-oxy-sandaracopimaradien (rxn28852)
- 3, 7-Dihydroxy-(+)-sandaracopimaradiene <=> 2 H+ + 3-Hydroxy-7-oxo-sandaracopimaradien (rxn28873)